# Delta-1-pyrroline-5-carboxylate synthase (gene ALDH18A1, UniProt P54886, HMDBP00854, locus 10q24.3); also called Aldehyde dehydrogenase family 18 member A1, GK, GPR, Gamma-glutamyl kinase, Gamma-glutamyl phosphate reductase, Glutamate 5-kinase, Glutamate-5-semialdehyde dehydrogenase, Glutamyl-gamma-semialdehyde dehydrogenase, P5CS

Organism: Homo sapiens
Type: enzyme
EC: 2.7.2.11, 1.2.1.41
Location: Mitochondrion inner membrane
General function: Involved in oxidoreductase activity
Specific function: Bifunctional enzyme that converts glutamate to glutamate 5-semialdehyde, an intermediate in the biosynthesis of proline, ornithine and arginine.
Domains: Aldedh (PF00171), AA_kinase (PF00696)

## Reactions
reaction R00239 (experimental data)
reaction R03313 (experimental data)

## Associated metabolites
L-Glutamic acid (PMID 17139284, 17016423, 12513997, 114173, 9622938); L-Glutamic gamma-semialdehyde; NADP; NADPH; Adenosine triphosphate; L-Glutamic acid 5-phosphate; ADP; Phosphate; Famotidine; Ornithine; Hydrogen Ion

## Pathways
Arginine and proline metabolism (map00330); L-proline biosynthesis

## Gene Ontology
Biological process: L-proline biosynthetic process; citrulline biosynthetic process; proline biosynthetic process; glutamate metabolic process; ornithine biosynthetic process; cellular nitrogen compound metabolic process
Cellular component: mitochondrial inner membrane
Component: cytoplasm; intracellular part; cell part
Function: oxidoreductase activity; catalytic activity; glutamate-5-semialdehyde dehydrogenase activity; glutamate 5-kinase activity; phosphotransferase activity, carboxyl group as acceptor; transferase activity; transferase activity, transferring phosphorus-containing groups; oxidoreductase activity, acting on the aldehyde or oxo group of donors, nad or nadp as acceptor; oxidoreductase activity, acting on the aldehyde or oxo group of donors
Molecular function: glutamate 5-kinase activity; glutamate-5-semialdehyde dehydrogenase activity; ATP binding
Process: metabolic process; cellular metabolic process; oxidation reduction; cellular amino acid and derivative metabolic process; cellular amino acid metabolic process; glutamine family amino acid metabolic process; proline metabolic process; proline biosynthetic process; cellular amino acid biosynthetic process

## References
PMID 14702039, PMID 15489334, PMID 15164054, PMID 8761662, PMID 10037775, PMID 11092761, PMID 18478038